Petroleum
Gadus morhua, Comparative Toxicogenomics Database, MeSH D010578

Petroleum analog results in decreased expression of mRNA:
- GPX3, HSPB1, PNPLA2 (PMID 23266412)

Petroleum analog results in increased expression of mRNA:
- CPT1B, CYP1A (PMID 23266412)

Interactions in context:
- [Petroleum analog co-treated with aroclor 1242 co-treated with Chlorodiphenyl (54% Chlorine) co-treated with aroclor 1260 co-treated with Polychlorinated Biphenyls co-treated with pentabromodiphenyl ether co-treated with perfluorooctane sulfonic acid] results in increased expression of CYP1A mRNA (PMID 23266412)
- [Petroleum analog co-treated with aroclor 1242 co-treated with Chlorodiphenyl (54% Chlorine) co-treated with aroclor 1260 co-treated with Polychlorinated Biphenyls co-treated with pentabromodiphenyl ether co-treated with perfluorooctane sulfonic acid] results in increased expression of ETNK1 mRNA (PMID 23266412)
- [Petroleum analog co-treated with aroclor 1242 co-treated with Chlorodiphenyl (54% Chlorine) co-treated with aroclor 1260 co-treated with Polychlorinated Biphenyls co-treated with pentabromodiphenyl ether co-treated with perfluorooctane sulfonic acid] results in increased expression of PLA2G3 mRNA (PMID 23266412)
- [Petroleum analog co-treated with aroclor 1242 co-treated with Chlorodiphenyl (54% Chlorine) co-treated with aroclor 1260 co-treated with Polychlorinated Biphenyls co-treated with pentabromodiphenyl ether co-treated with perfluorooctane sulfonic acid] results in decreased expression of PLA2G4C mRNA (PMID 23266412)
- [Petroleum analog co-treated with aroclor 1242 co-treated with Chlorodiphenyl (54% Chlorine) co-treated with aroclor 1260 co-treated with Polychlorinated Biphenyls co-treated with pentabromodiphenyl ether co-treated with perfluorooctane sulfonic acid] results in decreased expression of PNPLA2 mRNA (PMID 23266412)
- [Petroleum analog co-treated with aroclor 1242 co-treated with Chlorodiphenyl (54% Chlorine) co-treated with aroclor 1260 co-treated with Polychlorinated Biphenyls co-treated with pentabromodiphenyl ether co-treated with perfluorooctane sulfonic acid] results in decreased expression of PPARGC1B mRNA (PMID 23266412)
- [Petroleum analog co-treated with aroclor 1242 co-treated with Chlorodiphenyl (54% Chlorine) co-treated with aroclor 1260 co-treated with Polychlorinated Biphenyls co-treated with pentabromodiphenyl ether co-treated with perfluorooctane sulfonic acid] results in decreased expression of SGMS1 mRNA (PMID 23266412)
